Organism: Escherichia coli (strain 55989 / EAEC)

Sub-pathway: CTP from UDP
Step 2 of 2: CTP synthase, gene pyrG (EC55989_3055), UniProt B7LEK0, EC 6.3.4.2
  UTP + L-glutamine + ATP + H2O = CTP + L-glutamate + ADP + phosphate + 2 H(+) [RHEA:26426]
  L-glutamine + H2O = L-glutamate + NH4(+) [RHEA:15889]
  UTP + NH4(+) + ATP = CTP + ADP + phosphate + 2 H(+) [RHEA:16597]
  Regulation: Allosterically activated by GTP, when glutamine is the substrate; GTP has no effect on the reaction when ammonia is the substrate. The allosteric effector GTP functions by stabilizing the protein conformation that binds the tetrahedral intermediate(s) formed during glutamine hydrolysis. Inhibited by the product CTP, via allosteric rather than competitive inhibition.
  Evidence for the pathway: by sequence model

Pathway: CTP biosynthesis via de novo pathway (pyrimidine metabolism) in Escherichia coli (strain 55989 / EAEC).
